Regulon: CzrA regulon
Organism: Clostridium acetobutylicum ATCC 824
Source: RegPrecise 3
Regulator type: Transcription factor
Regulation mode: repressor
Size: 2 genes in 1 operons
Method: comparative genomics reconstruction; positions are relative to the first gene's start codon
Biological process: Zinc resistance; Nickel resistance; Copper resistance; Cobalt resistance; Cadmium resistance
Effector: Zinc ion, (Zn2+); Silver ion, (Ag+); Nickel ion, (Ni2+); Copper ion, (Cu2+); Cobalt ion, (Co2+); Cadmium, ion (Cd2+)
Regulator family: ArsR
Regulator locus tag: CAC2242
Regulog: CzrA - Clostridia-1

Regulated operons:
Operon czrA-cadA
  Site: CATATGAACATATATTCATATG at -45 (score 7.4)
  czrA (CAC2242): Transcriptional repressor of multiple metal-sensing, ArsR family
  cadA (CAC2241): Cadmium-transporting ATPase (EC 3.6.3.3)
